Organism: Clavibacter sepedonicus (Clavibacter michiganensis subsp. sepedonicus)

Sub-pathway: 1,4-dihydroxy-2-naphthoate from chorismate
Step 2 of 7: 2-succinyl-5-enolpyruvyl-6-hydroxy-3-cyclohexene-1-carboxylate synthase, gene menD (CMS3017), UniProt B0RCZ5, EC 2.2.1.9
  isochorismate + 2-oxoglutarate + H(+) = 5-enolpyruvoyl-6-hydroxy-2-succinyl-cyclohex-3-ene-1-carboxylate + CO2 [RHEA:25593]
  Cofactors: Mg(2+), Mn(2+), thiamine diphosphate
  Evidence for the pathway: by sequence model

Pathway: 1,4-dihydroxy-2-naphthoate biosynthesis (quinol/quinone metabolism) in Clavibacter sepedonicus (Clavibacter michiganensis subsp. sepedonicus).
